Pathway figure: Multiple functions of microglia and macrophages in brain injury
Paper: Microglia and Macrophages in the Pathological Central and Peripheral Nervous Systems. Naoki Abe, et al. Cells. 2020 Sep;9(9):2132. PMC7563796, F1
Text mining of the figure suggests these Homo sapiens genes: CCL2, MFGE8, CD200

Caption: Multiple functions of microglia and macrophages in brain injury. Neurotrophic microglia and macrophages (left half) exhibit an intact TCA cycle and stable mitochondrial OXPHOS. Microglia that have migrated to the injury site release anti-inflammatory cytokines and neurotrophic factors, thus encouraging wound healing and debris clearance. Neuroprotective infiltrated macrophages called BINCs (brain Iba1+/NG2+ cells) express a variety of neuroprotective factors. Neurotoxic microglia and macrophages (right half) produce energy in a glycolysis-dependent manner and exhibit increased lactate production, glucose uptake, and pentose phosphate pathway (PPP). DAMPs recognized by TLR stimulate NFκB pathways, leading to an increased expression of proinflammatory mediators. Microglia phagocytose viable neurons by recognizing opsonized PS via VNRs and the humoral “eat-me” signal UDP, through P2Y6. Phagocytic microglia and macrophages express the phagocytosis marker CD68 and NG2. Neurotoxic infiltrated macrophages (NG2−/CD200+ macrophages) release a greater amount of MitoROS, IL1β, and NOX2 compared with microglia. MitoROS not only directly damages the brain tissues, but also induces proinflammatory reactions by inducing the formation of inflammasomes.
